Reaction class: N5x-N5y:*-C1b:C8x+C8y-C8x+C8y
KEGG reaction class RC00224 (atom-type changes at the reaction centre, the different atoms and the matched atoms)

Substrate-product pairs:
* Thiamine / 5-(2-Hydroxyethyl)-4-methylthiazole
* Thiamin monophosphate / 4-Methyl-5-(2-phosphooxyethyl)thiazole

Reactions:
* Thiamine + H2O <=> 4-Amino-5-hydroxymethyl-2-methylpyrimidine + 5-(2-Hydroxyethyl)-4-methylthiazole + H+ (R02133)
* Thiamine + Pyridine <=> Heteropyrithiamine + 5-(2-Hydroxyethyl)-4-methylthiazole (R02863)
* 4-Amino-5-hydroxymethyl-2-methylpyrimidine diphosphate + 4-Methyl-5-(2-phosphooxyethyl)thiazole <=> Diphosphate + Thiamin monophosphate (R03223)

Pathways:
* Thiamine metabolism (rn00730)
* Metabolic pathways (rn01100)
* Biosynthesis of cofactors (rn01240)

Orthologs:
* thiamine-phosphate pyrophosphorylase [EC:2.5.1.3] (K00788)
* hydroxymethylpyrimidine/phosphomethylpyrimidine kinase / thiaminase [EC:2.7.1.49 2.7.4.7 3.5.99.2] (K00877)
* thiaminase (transcriptional activator TenA) [EC:3.5.99.2] (K03707)
* thiamine pyridinylase [EC:2.5.1.2] (K10811)
* hydroxymethylpyrimidine kinase / phosphomethylpyrimidine kinase / thiamine-phosphate diphosphorylase [EC:2.7.1.49 2.7.4.7 2.5.1.3] (K14153)
* thiamine-phosphate diphosphorylase / hydroxyethylthiazole kinase [EC:2.5.1.3 2.7.1.50] (K14154)
* hydroxymethylpyrimidine kinase / phosphomethylpyrimidine kinase / thiamine-phosphate diphosphorylase [EC:2.7.1.49 2.7.4.7 2.5.1.3] (K21219)
* thiamine-phosphate diphosphorylase [EC:2.5.1.3] (K21220)
